Reaction: 5 CO2 + Cis-tetradec-7-enoyl-[acyl-carrier protein] (n-C14:1) + 11 NADP(+) + 5 acyl carrier protein + 6 H2O = acetoacetyl-[acp] + 5 carboxyacetyl-[acyl-carrier protein] + 11 NADPH
Not balanced or not checked.
Compounds:
- CO2 (MNXM13; chebi:16526), CO2, charge 0, SMILES O=C=O
- Cis-tetradec-7-enoyl-[acyl-carrier protein] (n-C14:1) (MNXM162426; biggM:tdeACP), C14H25OS*, charge 0, SMILES [*]SC(=O)CCCCCCC/C=C/CCCC
- NADP(+) (MNXM5; chebi:58349), C21H25N7O17P3, charge -3, SMILES NC(=O)C1=CC=C[N+]([C@@H]2O[C@H](COP(=O)([O-])OP(=O)([O-])OC[C@H]3O[C@@H](N4C=NC5=C4N=CN=C5N)[C@H](OP(=O)([O-])[O-])[C@@H]3O)[C@@H](O)[C@H]2O)=C1
- acyl carrier protein (named as in the source reaction)
- H2O (WATER; mnx:WATER), H2O, charge 0, SMILES [H]O[H]
- acetoacetyl-[acp] (MNXM727386; chebi:2393), C4H5O2S*, charge 0, SMILES [*]SC(=O)CC(C)=O
- carboxyacetyl-[acyl-carrier protein] (MNXM731937; chebi:17330), C3H3O3S*, charge 0, SMILES [*]SC(=O)CC(=O)O
- NADPH (MNXM738702; chebi:57783), C21H26N7O17P3, charge -4, SMILES NC(=O)C1=CN([C@@H]2O[C@H](COP(=O)([O-])OP(=O)([O-])OC[C@H]3O[C@@H](N4C=NC5=C4N=CN=C5N)[C@H](OP(=O)([O-])[O-])[C@@H]3O)[C@@H](O)[C@H]2O)C=CC1

The same reaction in each source database:
- BiGG: 5 Acyl carrier protein + 5 CO2 CO2 + 6 H2O H2O + 11 Nicotinamide adenine dinucleotide phosphate + Cis-tetradec-7-enoyl-[acyl-carrier protein] (n-C14:1) = Acetoacetyl-ACP + 16 H+ + 5 Malonyl-[acyl-carrier protein] + 11 Nicotinamide adenine dinucleotide phosphate - reduced

Names: Fatty acid biosynthesis (n-C14:1)

Source identifiers: BiGG C141SN
MetaNetX MNXR96381
